Clarithromycin Anti-bacterial Action Pathway (PW124277)

Organism: Homo sapiens
Category: Drug Action

Summary
Clarithromycin is an oral antibiotic drug used for the treatment of bacterial infections including acute otitis media caused by H. influenzae, M. catarrhalis, or S. pneumoniae in patients with a history of type I penicillin hypersensitivity, pharyngitis and tonsillitis caused by susceptible Streptococcus pyogenes, respiratory tract infections including acute maxillary sinusitis, acute bacterial exacerbations of chronic bronchitis, mild to moderate community-acquired pneuomia, Legionnaires' disease, and pertussis, skin or skin structure infections, helicobacter pylori infection, duodenal ulcer disease, bartonella infections, early Lyme disease, and encephalitis caused by Toxoplasma gondii (in HIV infected patients in conjunction with pyrimethamine). Clarithromycin is metabolized in the liver to 14-OH clarithromycin by cytochrome P450 3A4 enzymes. Clarithromycin and 14-OH clarithromycin then penetrate the bacterial cell wall and act synergistically to inhibit protein synthesis. These compounds act by binding to domain V of the 23S ribosomal RNA of the 50S subunit of the bacterial ribosome. This inhibits translocation of the aminoacyl transfer-RNA, preventing the addition of the next amino acid to the growing polypeptide chain. As a result, protein synthesis is inhibited, preventing bacterial growth and this may even kill the bacteria. Whether clarithromycin is bacteriostatic or bactericidal depends on the organism and the concentration used. Common side effects from taking clarithromycin include nausea, abdominal pain, diarrhea, dyspepsia, headache, dizziness, angioedema and rash.

Proteins
Cytochrome P450 3A4 (CYP3A4, P08684)

Compounds and other labels in the diagram
Amino acid; Clarithromycin; Liver; Protein

References
PMID 22346438, PMID 31643222, PMID 30020724